Ago2 (MGI:MGI:2446632)
GO-CAM causal activity model. Organism: Mus musculus.

Annotated activities:
- Ago2 has RNA binding [direct assay: PMID 19536157]
- Ago2 has RNA endonuclease activity [direct assay: PMID 20424607]
- Ago2 has mRNA binding [direct assay: PMID 24101522]
- Ago2 has miRNA binding [mutant phenotype: PMID 22503104]
- Ago2 acts causally upstream of or within miRNA metabolic process [direct assay: PMID 22053081]
- Ago2 acts causally upstream of or within post-embryonic development [mutant phenotype: PMID 20424607]
- Ago2 acts causally upstream of or within miRNA processing [mutant phenotype: PMID 20424607]
- Ago2 acts causally upstream of or within positive regulation of gene expression [mutant phenotype: PMID 22053081]
Other statements:
- Ago2 (located in P-body) [direct assay: PMID 19898466]
- Ago2 (located in cytoplasm) [sequence orthology: PMID 20014101]
- Ago2 (located in cytosol) [direct assay: PMID 22053081]
- Ago2 (located in dendrite) [direct assay: PMID 22022532]
- Ago2 (located in nucleus) [direct assay: PMID 22053081]
- Ago2 (part of RISC complex) [direct assay: PMID 19536157]
- Ago2 (part of ribonucleoprotein complex (part of brain)) [direct assay: PMID 24427314]